Curated chemical-gene interactions, Comparative Toxicogenomics Database (part 16 of 20)
Organism: Homo sapiens

- the compound promotes the reaction [RORA protein binds to SCFD2 gene] (PMID 28238834)
- the compound promotes the reaction [RORA protein binds to SCG3 gene] (PMID 28238834)
- the compound promotes the reaction [RORA protein binds to SCGB1A1 gene] (PMID 28238834)
- the compound promotes the reaction [RORA protein binds to SCHIP1 gene] (PMID 28238834)
- the compound promotes the reaction [RORA protein binds to SCIN gene] (PMID 28238834)
- the compound promotes the reaction [RORA protein binds to SCML1 gene] (PMID 28238834)
- the compound promotes the reaction [RORA protein binds to SCN10A gene] (PMID 28238834)
- the compound promotes the reaction [RORA protein binds to SCN1B gene] (PMID 28238834)
- the compound promotes the reaction [RORA protein binds to SCN2A gene] (PMID 28238834)
- the compound promotes the reaction [RORA protein binds to SCN3B gene] (PMID 28238834)
- the compound promotes the reaction [RORA protein binds to SCN4A gene] (PMID 28238834)
- the compound promotes the reaction [RORA protein binds to SCN4B gene] (PMID 28238834)
- the compound promotes the reaction [RORA protein binds to SCN7A gene] (PMID 28238834)
- the compound promotes the reaction [RORA protein binds to SCN8A gene] (PMID 28238834)
- the compound promotes the reaction [RORA protein binds to SCNM1 gene] (PMID 28238834)
- the compound promotes the reaction [RORA protein binds to SCNN1B gene] (PMID 28238834)
- the compound promotes the reaction [RORA protein binds to SCNN1G gene] (PMID 28238834)
- the compound promotes the reaction [RORA protein binds to SCO1 gene] (PMID 28238834)
- the compound promotes the reaction [RORA protein binds to SCOC gene] (PMID 28238834)
- the compound promotes the reaction [RORA protein binds to SCRIB gene] (PMID 28238834)
- the compound promotes the reaction [RORA protein binds to SCRT2 gene] (PMID 28238834)
- the compound promotes the reaction [RORA protein binds to SCTR gene] (PMID 28238834)
- the compound promotes the reaction [RORA protein binds to SCUBE2 gene] (PMID 28238834)
- the compound promotes the reaction [RORA protein binds to SCUBE3 gene] (PMID 28238834)
- the compound promotes the reaction [RORA protein binds to SCYL3 gene] (PMID 28238834)
- the compound promotes the reaction [RORA protein binds to SDAD1 gene] (PMID 28238834)
- the compound promotes the reaction [RORA protein binds to SDCBP2 gene] (PMID 28238834)
- the compound promotes the reaction [RORA protein binds to SDCCAG3 gene] (PMID 28238834)
- the compound promotes the reaction [RORA protein binds to SDHD gene] (PMID 28238834)
- the compound promotes the reaction [RORA protein binds to SDK1 gene] (PMID 28238834)
- the compound promotes the reaction [RORA protein binds to SDR9C7 gene] (PMID 28238834)
- the compound promotes the reaction [RORA protein binds to SEC14L4 gene] (PMID 28238834)
- the compound promotes the reaction [RORA protein binds to SEC14L5 gene] (PMID 28238834)
- the compound promotes the reaction [RORA protein binds to SEC16B gene] (PMID 28238834)
- the compound promotes the reaction [RORA protein binds to SEC31A gene] (PMID 28238834)
- the compound promotes the reaction [RORA protein binds to SEC31B gene] (PMID 28238834)
- the compound promotes the reaction [RORA protein binds to SEC61A1 gene] (PMID 28238834)
- the compound promotes the reaction [RORA protein binds to SELE gene] (PMID 28238834)
- the compound promotes the reaction [RORA protein binds to SELENOF gene] (PMID 28238834)
- the compound promotes the reaction [RORA protein binds to SELENOI gene] (PMID 28238834)
- the compound promotes the reaction [RORA protein binds to SELENON gene] (PMID 28238834)
- the compound promotes the reaction [RORA protein binds to SELK gene] (PMID 28238834)
- the compound promotes the reaction [RORA protein binds to SELL gene] (PMID 28238834)
- the compound promotes the reaction [RORA protein binds to SELP gene] (PMID 28238834)
- the compound promotes the reaction [RORA protein binds to SELS gene] (PMID 28238834)
- the compound promotes the reaction [RORA protein binds to SEMA3C gene] (PMID 28238834)
- the compound promotes the reaction [RORA protein binds to SEMA3E gene] (PMID 28238834)
- the compound promotes the reaction [RORA protein binds to SEMA3F gene] (PMID 28238834)
- the compound promotes the reaction [RORA protein binds to SEMA4B gene] (PMID 28238834)
- the compound promotes the reaction [RORA protein binds to SEMA4C gene] (PMID 28238834)
- the compound promotes the reaction [RORA protein binds to SEMA4D gene] (PMID 28238834)
- the compound promotes the reaction [RORA protein binds to SEMA4F gene] (PMID 28238834)
- the compound promotes the reaction [RORA protein binds to SEMA4G gene] (PMID 28238834)
- the compound promotes the reaction [RORA protein binds to SEMA5A gene] (PMID 28238834)
- the compound promotes the reaction [RORA protein binds to SEMA5B gene] (PMID 28238834)
- the compound promotes the reaction [RORA protein binds to SEMA6A gene] (PMID 28238834)
- the compound promotes the reaction [RORA protein binds to SEMA6D gene] (PMID 28238834)
- the compound promotes the reaction [RORA protein binds to SENP3 gene] (PMID 28238834)
- the compound promotes the reaction [RORA protein binds to SENP8 gene] (PMID 28238834)
- the compound promotes the reaction [RORA protein binds to SEPHS2 gene] (PMID 28238834)
- the compound promotes the reaction [RORA protein binds to SEPN1 gene] (PMID 28238834)
- the compound promotes the reaction [RORA protein binds to SEPTIN11 gene] (PMID 28238834)
- the compound promotes the reaction [RORA protein binds to SEPTIN7 gene] (PMID 28238834)
- the compound promotes the reaction [RORA protein binds to SEPTIN9 gene] (PMID 28238834)
- the compound promotes the reaction [RORA protein binds to SERAC1 gene] (PMID 28238834)
- the compound promotes the reaction [RORA protein binds to SERBP1 gene] (PMID 28238834)
- the compound promotes the reaction [RORA protein binds to SERF1A gene] (PMID 28238834)
- the compound promotes the reaction [RORA protein binds to SERF1B gene] (PMID 28238834)
- the compound promotes the reaction [RORA protein binds to SERGEF gene] (PMID 28238834)
- the compound promotes the reaction [RORA protein binds to SERINC1 gene] (PMID 28238834)
- the compound promotes the reaction [RORA protein binds to SERINC4 gene] (PMID 28238834)
- the compound promotes the reaction [RORA protein binds to SERPINA13P gene] (PMID 28238834)
- the compound promotes the reaction [RORA protein binds to SERPINA1 gene] (PMID 28238834)
- the compound promotes the reaction [RORA protein binds to SERPINA3 gene] (PMID 28238834)
- the compound promotes the reaction [RORA protein binds to SERPINA9 gene] (PMID 28238834)
- the compound promotes the reaction [RORA protein binds to SERPINB11 gene] (PMID 28238834)
- the compound promotes the reaction [RORA protein binds to SERPINB12 gene] (PMID 28238834)
- the compound promotes the reaction [RORA protein binds to SERPINB13 gene] (PMID 28238834)
- the compound promotes the reaction [RORA protein binds to SERPINB4 gene] (PMID 28238834)
- the compound promotes the reaction [RORA protein binds to SERPINB5 gene] (PMID 28238834)
- the compound promotes the reaction [RORA protein binds to SERPINB7 gene] (PMID 28238834)
- the compound promotes the reaction [RORA protein binds to SERPINB8 gene] (PMID 28238834)
- the compound promotes the reaction [RORA protein binds to SERPIND1 gene] (PMID 28238834)
- the compound promotes the reaction [RORA protein binds to SERPINF1 gene] (PMID 28238834)
- the compound promotes the reaction [RORA protein binds to SERPINF2 gene] (PMID 28238834)
- the compound promotes the reaction [RORA protein binds to SERPING1 gene] (PMID 28238834)
- the compound promotes the reaction [RORA protein binds to SERTAD1 gene] (PMID 28238834)
- the compound promotes the reaction [RORA protein binds to SERTAD2 gene] (PMID 28238834)
- the compound promotes the reaction [RORA protein binds to SERTAD3 gene] (PMID 28238834)
- the compound promotes the reaction [RORA protein binds to SESN1 gene] (PMID 28238834)
- the compound promotes the reaction [RORA protein binds to SESTD1 gene] (PMID 28238834)
- the compound promotes the reaction [RORA protein binds to SETD2 gene] (PMID 28238834)
- the compound promotes the reaction [RORA protein binds to SETD4 gene] (PMID 28238834)
- the compound promotes the reaction [RORA protein binds to SETDB2 gene] (PMID 28238834)
- the compound promotes the reaction [RORA protein binds to SETMAR gene] (PMID 28238834)
- the compound promotes the reaction [RORA protein binds to SETX gene] (PMID 28238834)
- the compound promotes the reaction [RORA protein binds to SF3B1 gene] (PMID 28238834)
- the compound promotes the reaction [RORA protein binds to SF3B4 gene] (PMID 28238834)
- the compound promotes the reaction [RORA protein binds to SF3B5 gene] (PMID 28238834)
- the compound promotes the reaction [RORA protein binds to SF3B6 gene] (PMID 28238834)
- the compound promotes the reaction [RORA protein binds to SFMBT1 gene] (PMID 28238834)
- the compound promotes the reaction [RORA protein binds to SFRP1 gene] (PMID 28238834)
- the compound promotes the reaction [RORA protein binds to SFRP2 gene] (PMID 28238834)
- the compound promotes the reaction [RORA protein binds to SFT2D3 gene] (PMID 28238834)
- the compound promotes the reaction [RORA protein binds to SFTA2 gene] (PMID 28238834)
- the compound promotes the reaction [RORA protein binds to SFTPA1 gene] (PMID 28238834)
- the compound promotes the reaction [RORA protein binds to SFTPA2 gene] (PMID 28238834)
- the compound promotes the reaction [RORA protein binds to SFTPB gene] (PMID 28238834)
- the compound promotes the reaction [RORA protein binds to SFTPD gene] (PMID 28238834)
- the compound promotes the reaction [RORA protein binds to SFXN1 gene] (PMID 28238834)
- the compound promotes the reaction [RORA protein binds to SFXN5 gene] (PMID 28238834)
- the compound promotes the reaction [RORA protein binds to SGIP1 gene] (PMID 28238834)
- the compound promotes the reaction [RORA protein binds to SGK1 gene] (PMID 28238834)
- the compound promotes the reaction [RORA protein binds to SGK2 gene] (PMID 28238834)
- the compound promotes the reaction [RORA protein binds to SGK3 gene] (PMID 28238834)
- the compound promotes the reaction [RORA protein binds to SGMS1 gene] (PMID 28238834)
- the compound promotes the reaction [RORA protein binds to SGO1 gene] (PMID 28238834)
- the compound promotes the reaction [RORA protein binds to SGPP2 gene] (PMID 28238834)
- the compound promotes the reaction [RORA protein binds to SGSM1 gene] (PMID 28238834)
- the compound promotes the reaction [RORA protein binds to SGSM3 gene] (PMID 28238834)
- the compound promotes the reaction [RORA protein binds to SH2D1B gene] (PMID 28238834)
- the compound promotes the reaction [RORA protein binds to SH2D2A gene] (PMID 28238834)
- the compound promotes the reaction [RORA protein binds to SH2D3A gene] (PMID 28238834)
- the compound promotes the reaction [RORA protein binds to SH2D3C gene] (PMID 28238834)
- the compound promotes the reaction [RORA protein binds to SH2D4A gene] (PMID 28238834)
- the compound promotes the reaction [RORA protein binds to SH3BGRL2 gene] (PMID 28238834)
- the compound promotes the reaction [RORA protein binds to SH3BP1 gene] (PMID 28238834)
- the compound promotes the reaction [RORA protein binds to SH3BP4 gene] (PMID 28238834)
- the compound promotes the reaction [RORA protein binds to SH3BP5L gene] (PMID 28238834)
- the compound promotes the reaction [RORA protein binds to SH3GL2 gene] (PMID 28238834)
- the compound promotes the reaction [RORA protein binds to SH3KBP1 gene] (PMID 28238834)
- the compound promotes the reaction [RORA protein binds to SH3PXD2A gene] (PMID 28238834)
- the compound promotes the reaction [RORA protein binds to SH3PXD2B gene] (PMID 28238834)
- the compound promotes the reaction [RORA protein binds to SH3YL1 gene] (PMID 28238834)
- the compound promotes the reaction [RORA protein binds to SHANK2 gene] (PMID 28238834)
- the compound promotes the reaction [RORA protein binds to SHB gene] (PMID 28238834)
- the compound promotes the reaction [RORA protein binds to SHC4 gene] (PMID 28238834)
- the compound promotes the reaction [RORA protein binds to SHCBP1 gene] (PMID 28238834)
- the compound promotes the reaction [RORA protein binds to SHE gene] (PMID 28238834)
- the compound promotes the reaction [RORA protein binds to SHF gene] (PMID 28238834)
- the compound promotes the reaction [RORA protein binds to SHKBP1 gene] (PMID 28238834)
- the compound promotes the reaction [RORA protein binds to SHOC2 gene] (PMID 28238834)
- the compound promotes the reaction [RORA protein binds to SHPK gene] (PMID 28238834)
- the compound promotes the reaction [RORA protein binds to SHPRH gene] (PMID 28238834)
- the compound promotes the reaction [RORA protein binds to SHQ1 gene] (PMID 28238834)
- the compound promotes the reaction [RORA protein binds to SHROOM1 gene] (PMID 28238834)
- the compound promotes the reaction [RORA protein binds to SHROOM2 gene] (PMID 28238834)
- the compound promotes the reaction [RORA protein binds to SIAE gene] (PMID 28238834)
- the compound promotes the reaction [RORA protein binds to SIAH1 gene] (PMID 28238834)
- the compound promotes the reaction [RORA protein binds to SIAH2 gene] (PMID 28238834)
- the compound promotes the reaction [RORA protein binds to SIDT1 gene] (PMID 28238834)
- the compound promotes the reaction [RORA protein binds to SIGLEC7 gene] (PMID 28238834)
- the compound promotes the reaction [RORA protein binds to SIM1 gene] (PMID 28238834)
- the compound promotes the reaction [RORA protein binds to SIN3A gene] (PMID 28238834)
- the compound promotes the reaction [RORA protein binds to SIN3B gene] (PMID 28238834)
- the compound promotes the reaction [RORA protein binds to SIP1 gene] (PMID 28238834)
- the compound promotes the reaction [RORA protein binds to SIPA1L2 gene] (PMID 28238834)
- the compound promotes the reaction [RORA protein binds to SIPA1L3 gene] (PMID 28238834)
- the compound promotes the reaction [RORA protein binds to SIRPA gene] (PMID 28238834)
- the compound promotes the reaction [RORA protein binds to SIRPD gene] (PMID 28238834)
- the compound promotes the reaction [RORA protein binds to SIRPG gene] (PMID 28238834)
- the compound promotes the reaction [RORA protein binds to SIRT4 gene] (PMID 28238834)
- the compound promotes the reaction [RORA protein binds to SIRT5 gene] (PMID 28238834)
- the compound promotes the reaction [RORA protein binds to SIRT7 gene] (PMID 28238834)
- the compound promotes the reaction [RORA protein binds to SIVA1 gene] (PMID 28238834)
- the compound promotes the reaction [RORA protein binds to SIX4 gene] (PMID 28238834)
- the compound promotes the reaction [RORA protein binds to SIX5 gene] (PMID 28238834)
- the compound promotes the reaction [RORA protein binds to SKA2 gene] (PMID 28238834)
- the compound promotes the reaction [RORA protein binds to SKAP1 gene] (PMID 28238834)
- the compound promotes the reaction [RORA protein binds to SKIL gene] (PMID 28238834)
- the compound promotes the reaction [RORA protein binds to SKIP gene] (PMID 28238834)
- the compound promotes the reaction [RORA protein binds to SKOR1 gene] (PMID 28238834)
- the compound promotes the reaction [RORA protein binds to SKP1 gene] (PMID 28238834)
- the compound promotes the reaction [RORA protein binds to SKP2 gene] (PMID 28238834)
- the compound promotes the reaction [RORA protein binds to SLA gene] (PMID 28238834)
- the compound promotes the reaction [RORA protein binds to SLAMF1 gene] (PMID 28238834)
- the compound promotes the reaction [RORA protein binds to SLAMF6 gene] (PMID 28238834)
- the compound promotes the reaction [RORA protein binds to SLAMF9 gene] (PMID 28238834)
- the compound promotes the reaction [RORA protein binds to SLC10A1 gene] (PMID 28238834)
- the compound promotes the reaction [RORA protein binds to SLC10A3 gene] (PMID 28238834)
- the compound promotes the reaction [RORA protein binds to SLC10A6 gene] (PMID 28238834)
- the compound promotes the reaction [RORA protein binds to SLC12A1 gene] (PMID 28238834)
- the compound promotes the reaction [RORA protein binds to SLC12A2 gene] (PMID 28238834)
- the compound promotes the reaction [RORA protein binds to SLC12A6 gene] (PMID 28238834)
- the compound promotes the reaction [RORA protein binds to SLC12A8 gene] (PMID 28238834)
- the compound promotes the reaction [RORA protein binds to SLC13A1 gene] (PMID 28238834)
- the compound promotes the reaction [RORA protein binds to SLC13A2 gene] (PMID 28238834)
- the compound promotes the reaction [RORA protein binds to SLC13A3 gene] (PMID 28238834)
- the compound promotes the reaction [RORA protein binds to SLC14A2 gene] (PMID 28238834)
- the compound promotes the reaction [RORA protein binds to SLC16A10 gene] (PMID 28238834)
- the compound promotes the reaction [RORA protein binds to SLC16A12 gene] (PMID 28238834)
- the compound promotes the reaction [RORA protein binds to SLC16A13 gene] (PMID 28238834)
- the compound promotes the reaction [RORA protein binds to SLC16A14 gene] (PMID 28238834)
- the compound promotes the reaction [RORA protein binds to SLC16A2 gene] (PMID 28238834)
- the compound promotes the reaction [RORA protein binds to SLC16A3 gene] (PMID 28238834)
- the compound promotes the reaction [RORA protein binds to SLC16A4 gene] (PMID 28238834)
- the compound promotes the reaction [RORA protein binds to SLC16A5 gene] (PMID 28238834)
- the compound promotes the reaction [RORA protein binds to SLC16A6 gene] (PMID 28238834)
- the compound promotes the reaction [RORA protein binds to SLC17A1 gene] (PMID 28238834)
- the compound promotes the reaction [RORA protein binds to SLC17A2 gene] (PMID 28238834)
- the compound promotes the reaction [RORA protein binds to SLC17A3 gene] (PMID 28238834)
- the compound promotes the reaction [RORA protein binds to SLC17A4 gene] (PMID 28238834)
- the compound promotes the reaction [RORA protein binds to SLC18A1 gene] (PMID 28238834)
- the compound promotes the reaction [RORA protein binds to SLC18A2 gene] (PMID 28238834)
- the compound promotes the reaction [RORA protein binds to SLC18A3 gene] (PMID 28238834)
- the compound promotes the reaction [RORA protein binds to SLC19A3 gene] (PMID 28238834)
- the compound promotes the reaction [RORA protein binds to SLC1A2 gene] (PMID 28238834)
- the compound promotes the reaction [RORA protein binds to SLC1A3 gene] (PMID 28238834)
- the compound promotes the reaction [RORA protein binds to SLC1A6 gene] (PMID 28238834)
- the compound promotes the reaction [RORA protein binds to SLC1A7 gene] (PMID 28238834)
- the compound promotes the reaction [RORA protein binds to SLC20A1 gene] (PMID 28238834)
- the compound promotes the reaction [RORA protein binds to SLC22A11 gene] (PMID 28238834)
- the compound promotes the reaction [RORA protein binds to SLC22A12 gene] (PMID 28238834)
- the compound promotes the reaction [RORA protein binds to SLC22A13 gene] (PMID 28238834)
- the compound promotes the reaction [RORA protein binds to SLC22A16 gene] (PMID 28238834)
- the compound promotes the reaction [RORA protein binds to SLC22A17 gene] (PMID 28238834)
- the compound promotes the reaction [RORA protein binds to SLC22A1 gene] (PMID 28238834)
- the compound promotes the reaction [RORA protein binds to SLC22A2 gene] (PMID 28238834)
- the compound promotes the reaction [RORA protein binds to SLC22A3 gene] (PMID 28238834)
- the compound promotes the reaction [RORA protein binds to SLC22A4 gene] (PMID 28238834)
- the compound promotes the reaction [RORA protein binds to SLC22A5 gene] (PMID 28238834)
- the compound promotes the reaction [RORA protein binds to SLC22A8 gene] (PMID 28238834)
- the compound promotes the reaction [RORA protein binds to SLC23A2 gene] (PMID 28238834)
- the compound promotes the reaction [RORA protein binds to SLC23A3 gene] (PMID 28238834)
- the compound promotes the reaction [RORA protein binds to SLC24A2 gene] (PMID 28238834)
- the compound promotes the reaction [RORA protein binds to SLC24A4 gene] (PMID 28238834)
- the compound promotes the reaction [RORA protein binds to SLC24A5 gene] (PMID 28238834)
- the compound promotes the reaction [RORA protein binds to SLC25A1 gene] (PMID 28238834)
- the compound promotes the reaction [RORA protein binds to SLC25A24 gene] (PMID 28238834)
- the compound promotes the reaction [RORA protein binds to SLC25A25 gene] (PMID 28238834)
- the compound promotes the reaction [RORA protein binds to SLC25A28 gene] (PMID 28238834)
- the compound promotes the reaction [RORA protein binds to SLC25A29 gene] (PMID 28238834)
- the compound promotes the reaction [RORA protein binds to SLC25A33 gene] (PMID 28238834)
- the compound promotes the reaction [RORA protein binds to SLC25A4 gene] (PMID 28238834)
- the compound promotes the reaction [RORA protein binds to SLC25A51 gene] (PMID 28238834)
- the compound promotes the reaction [RORA protein binds to SLC26A10P gene] (PMID 28238834)
- the compound promotes the reaction [RORA protein binds to SLC26A2 gene] (PMID 28238834)
- the compound promotes the reaction [RORA protein binds to SLC26A3 gene] (PMID 28238834)
- the compound promotes the reaction [RORA protein binds to SLC26A5 gene] (PMID 28238834)
- the compound promotes the reaction [RORA protein binds to SLC26A7 gene] (PMID 28238834)
- the compound promotes the reaction [RORA protein binds to SLC26A8 gene] (PMID 28238834)
- the compound promotes the reaction [RORA protein binds to SLC26A9 gene] (PMID 28238834)
- the compound promotes the reaction [RORA protein binds to SLC27A2 gene] (PMID 28238834)
- the compound promotes the reaction [RORA protein binds to SLC27A5 gene] (PMID 28238834)
- the compound promotes the reaction [RORA protein binds to SLC27A6 gene] (PMID 28238834)
- the compound promotes the reaction [RORA protein binds to SLC28A1 gene] (PMID 28238834)
- the compound promotes the reaction [RORA protein binds to SLC28A3 gene] (PMID 28238834)
- the compound promotes the reaction [RORA protein binds to SLC29A1 gene] (PMID 28238834)
- the compound promotes the reaction [RORA protein binds to SLC29A3 gene] (PMID 28238834)
- the compound promotes the reaction [RORA protein binds to SLC2A13 gene] (PMID 28238834)
- the compound promotes the reaction [RORA protein binds to SLC2A2 gene] (PMID 28238834)
- the compound promotes the reaction [RORA protein binds to SLC2A9 gene] (PMID 28238834)
- the compound promotes the reaction [RORA protein binds to SLC30A1 gene] (PMID 28238834)
- the compound promotes the reaction [RORA protein binds to SLC30A3 gene] (PMID 28238834)
- the compound promotes the reaction [RORA protein binds to SLC30A7 gene] (PMID 28238834)
- the compound promotes the reaction [RORA protein binds to SLC30A8 gene] (PMID 28238834)
- the compound promotes the reaction [RORA protein binds to SLC31A2 gene] (PMID 28238834)
- the compound promotes the reaction [RORA protein binds to SLC35A2 gene] (PMID 28238834)
- the compound promotes the reaction [RORA protein binds to SLC35A3 gene] (PMID 28238834)
- the compound promotes the reaction [RORA protein binds to SLC35A4 gene] (PMID 28238834)
- the compound promotes the reaction [RORA protein binds to SLC35B1 gene] (PMID 28238834)
- the compound promotes the reaction [RORA protein binds to SLC35B2 gene] (PMID 28238834)
- the compound promotes the reaction [RORA protein binds to SLC35B3 gene] (PMID 28238834)
- the compound promotes the reaction [RORA protein binds to SLC35B4 gene] (PMID 28238834)
- the compound promotes the reaction [RORA protein binds to SLC35D1 gene] (PMID 28238834)
- the compound promotes the reaction [RORA protein binds to SLC35G1 gene] (PMID 28238834)
- the compound promotes the reaction [RORA protein binds to SLC35H1 gene] (PMID 28238834)
- the compound promotes the reaction [RORA protein binds to SLC36A1 gene] (PMID 28238834)
- the compound promotes the reaction [RORA protein binds to SLC36A3 gene] (PMID 28238834)
- the compound promotes the reaction [RORA protein binds to SLC37A1 gene] (PMID 28238834)
- the compound promotes the reaction [RORA protein binds to SLC37A2 gene] (PMID 28238834)
- the compound promotes the reaction [RORA protein binds to SLC37A4 gene] (PMID 28238834)
- the compound promotes the reaction [RORA protein binds to SLC38A1 gene] (PMID 28238834)
- the compound promotes the reaction [RORA protein binds to SLC38A2 gene] (PMID 28238834)
- the compound promotes the reaction [RORA protein binds to SLC38A4 gene] (PMID 28238834)
- the compound promotes the reaction [RORA protein binds to SLC39A10 gene] (PMID 28238834)
- the compound promotes the reaction [RORA protein binds to SLC39A12 gene] (PMID 28238834)
- the compound promotes the reaction [RORA protein binds to SLC39A2 gene] (PMID 28238834)
- the compound promotes the reaction [RORA protein binds to SLC39A3 gene] (PMID 28238834)
- the compound promotes the reaction [RORA protein binds to SLC39A6 gene] (PMID 28238834)
- the compound promotes the reaction [RORA protein binds to SLC39A7 gene] (PMID 28238834)
- the compound promotes the reaction [RORA protein binds to SLC3A1 gene] (PMID 28238834)
- the compound promotes the reaction [RORA protein binds to SLC40A1 gene] (PMID 28238834)
- the compound promotes the reaction [RORA protein binds to SLC44A4 gene] (PMID 28238834)
- the compound promotes the reaction [RORA protein binds to SLC44A5 gene] (PMID 28238834)
- the compound promotes the reaction [RORA protein binds to SLC45A2 gene] (PMID 28238834)
- the compound promotes the reaction [RORA protein binds to SLC45A4 gene] (PMID 28238834)
- the compound promotes the reaction [RORA protein binds to SLC4A10 gene] (PMID 28238834)
- the compound promotes the reaction [RORA protein binds to SLC4A1 gene] (PMID 28238834)
- the compound promotes the reaction [RORA protein binds to SLC4A3 gene] (PMID 28238834)
- the compound promotes the reaction [RORA protein binds to SLC4A4 gene] (PMID 28238834)
- the compound promotes the reaction [RORA protein binds to SLC4A5 gene] (PMID 28238834)
- the compound promotes the reaction [RORA protein binds to SLC51B gene] (PMID 28238834)
- the compound promotes the reaction [RORA protein binds to SLC5A10 gene] (PMID 28238834)
- the compound promotes the reaction [RORA protein binds to SLC5A11 gene] (PMID 28238834)
- the compound promotes the reaction [RORA protein binds to SLC5A2 gene] (PMID 28238834)
- the compound promotes the reaction [RORA protein binds to SLC5A6 gene] (PMID 28238834)
- the compound promotes the reaction [RORA protein binds to SLC5A8 gene] (PMID 28238834)
- the compound promotes the reaction [RORA protein binds to SLC5A9 gene] (PMID 28238834)
- the compound promotes the reaction [RORA protein binds to SLC60A1 gene] (PMID 28238834)
- the compound promotes the reaction [RORA protein binds to SLC66A1 gene] (PMID 28238834)
- the compound promotes the reaction [RORA protein binds to SLC67A1 gene] (PMID 28238834)
- the compound promotes the reaction [RORA protein binds to SLC6A16 gene] (PMID 28238834)
- the compound promotes the reaction [RORA protein binds to SLC6A17 gene] (PMID 28238834)
- the compound promotes the reaction [RORA protein binds to SLC6A1 gene] (PMID 28238834)
- the compound promotes the reaction [RORA protein binds to SLC6A2 gene] (PMID 28238834)
- the compound promotes the reaction [RORA protein binds to SLC6A3 gene] (PMID 28238834)
- the compound promotes the reaction [RORA protein binds to SLC6A4 gene] (PMID 28238834)
- the compound promotes the reaction [RORA protein binds to SLC6A7 gene] (PMID 28238834)
- the compound promotes the reaction [RORA protein binds to SLC6A8 gene] (PMID 28238834)
- the compound promotes the reaction [RORA protein binds to SLC71A1 gene] (PMID 28238834)
- the compound promotes the reaction [RORA protein binds to SLC7A14 gene] (PMID 28238834)
- the compound promotes the reaction [RORA protein binds to SLC7A1 gene] (PMID 28238834)
- the compound promotes the reaction [RORA protein binds to SLC7A2 gene] (PMID 28238834)
- the compound promotes the reaction [RORA protein binds to SLC7A3 gene] (PMID 28238834)
- the compound promotes the reaction [RORA protein binds to SLC7A7 gene] (PMID 28238834)
- the compound promotes the reaction [RORA protein binds to SLC7A8 gene] (PMID 28238834)
- the compound promotes the reaction [RORA protein binds to SLC8A1 gene] (PMID 28238834)
- the compound promotes the reaction [RORA protein binds to SLC8A2 gene] (PMID 28238834)
- the compound promotes the reaction [RORA protein binds to SLC8A3 gene] (PMID 28238834)
- the compound promotes the reaction [RORA protein binds to SLC8B1 gene] (PMID 28238834)
- the compound promotes the reaction [RORA protein binds to SLC9A1 gene] (PMID 28238834)
- the compound promotes the reaction [RORA protein binds to SLC9A4 gene] (PMID 28238834)
- the compound promotes the reaction [RORA protein binds to SLC9A6 gene] (PMID 28238834)
- the compound promotes the reaction [RORA protein binds to SLC9A9 gene] (PMID 28238834)
- the compound promotes the reaction [RORA protein binds to SLC9C2 gene] (PMID 28238834)
- the compound promotes the reaction [RORA protein binds to SLC9D1 gene] (PMID 28238834)
- the compound promotes the reaction [RORA protein binds to SLCO1B3 gene] (PMID 28238834)
- the compound promotes the reaction [RORA protein binds to SLCO1B7 gene] (PMID 28238834)
- the compound promotes the reaction [RORA protein binds to SLCO1C1 gene] (PMID 28238834)

Compound: CGP 52608 (MeSH C092451)
